Pathway: pentose phosphate pathway
Organism: Persephonella marina (strain DSM 14350 / EX-H1)

Class: Carbohydrate degradation

Sub-pathway: D-glyceraldehyde 3-phosphate and beta-D-fructose 6-phosphate from D-ribose 5-phosphate and D-xylulose 5-phosphate (non-oxidative stage)
Step 2 of 3: Transaldolase, gene tal (PERMA_0911), UniProt C0QPV2, EC 2.2.1.2
  D-sedoheptulose 7-phosphate + D-glyceraldehyde 3-phosphate = D-erythrose 4-phosphate + beta-D-fructose 6-phosphate [RHEA:17053]
  Location: Cytoplasm
  Evidence for the pathway: by sequence model
